wt1b (ZFIN:ZDB-GENE-050420-319)
Organism: Danio rerio
Type: Gene Ontology causal activity model

Annotated activities:
- wt1b acts causally upstream of or within pronephros development [mutant phenotype: PMID 17651719]
- wt1b acts causally upstream of or within podocyte differentiation [genetic interaction: PMID 24722440]
- wt1b acts causally upstream of or within glial cell development [mutant phenotype: PMID 30924555]
- wt1b acts causally upstream of or within retina development in camera-type eye [mutant phenotype: PMID 30924555]